Organism: Pseudomonas aeruginosa PAO1
Location: Periplasmic
General function: transport, L-glutamate import, D-amino acid transport
Specific function: transporter activity

## Gene Ontology
Component: ATP-binding cassette (ABC) transporter complex
Function: transporter activity
Process: transport; L-glutamate import; D-amino acid transport

Protein: DguC (dguC, PA5082)